EC 6.2.1.20: long-chain-fatty-acid--[acyl-carrier-protein] ligase

Reaction catalysed:
- a long-chain fatty acid + holo-[ACP] + ATP = a long-chain fatty acyl-[ACP] + AMP + diphosphate
Other names: acyl-[acyl-carrier-protein] synthetase
Comments:
- The enzyme ligates long chain fatty acids (with aliphatic chain of 13-22 carbons) to an acyl-carrier protein.
- Not identical with EC 6.2.1.3.
Class: Ligases (EC 6.-.-.-) > Forming carbon-sulfur bonds (EC 6.2.-.-) > Acid--thiol ligases (EC 6.2.1.-)
Rhea reactions: a long-chain fatty acid + holo-[ACP] + ATP = a long-chain fatty acyl-[ACP] + AMP + diphosphate (RHEA:45588)
Cofactors recorded on its proteins: Mg(2+) (2)
Pathways recorded on its proteins:
- Siderophore biosynthesis; mycobactin biosynthesis (6)
- Lipid metabolism; mycolic acid biosynthesis (4)
- Lipid metabolism; fatty acid metabolism (2)

Swiss-Prot proteins (69 in 64 organisms):
- Arabidopsis thaliana (Mouse-ear cress): AAE15 (Q8W471)
- Citrobacter koseri (strain ATCC BAA-895 / CDC 4225-83 / SGSC4696): aas (A8AP56)
- Cronobacter sakazakii (strain ATCC BAA-894) (Enterobacter sakazakii): aas (A7MR36)
- Enterobacter sp. (strain 638): aas (A4WE11)
- Erwinia tasmaniensis (strain DSM 17950 / CFBP 7177 / CIP 109463 / NCPPB 4357 / Et1/99): aas (B2VFS7)
- Escherichia coli (strain 55989 / EAEC): aas (B7LF13)
- Escherichia coli (strain ATCC 8739 / DSM 1576 / NBRC 3972 / NCIMB 8545 / WDCM 00012 / Crooks): aas (B1IU08)
- Escherichia coli (strain K12 / DH10B): aas (B1XDP2)
- Escherichia coli (strain K12 / MC4100 / BW2952): aas (C4ZZY9)
- Escherichia coli (strain K12): aas (P31119)
- Escherichia coli (strain SE11): aas (B6I6W1)
- Escherichia coli (strain SMS-3-5 / SECEC): aas (B1LR34)
- Escherichia coli (strain UTI89 / UPEC): aas (Q1R7H5)
- Escherichia coli O127:H6 (strain E2348/69 / EPEC): aas (B7UHQ4)
- Escherichia coli O139:H28 (strain E24377A / ETEC): aas (A7ZQU2)
- Escherichia coli O157:H7: aas (Q8X6J8)
- Escherichia coli O157:H7 (strain EC4115 / EHEC): aas (B5Z4F4)
- Escherichia coli O17:K52:H18 (strain UMN026 / ExPEC): aas (B7N768)
- Escherichia coli O1:K1 / APEC: aas (A1AF47)
- Escherichia coli O45:K1 (strain S88 / ExPEC): aas (B7MLI2)
- Escherichia coli O6:H1 (strain CFT073 / ATCC 700928 / UPEC): aas (Q8FEA6)
- Escherichia coli O6:K15:H31 (strain 536 / UPEC): aas (Q0TDZ6)
- Escherichia coli O7:K1 (strain IAI39 / ExPEC): aas (B7NVY2)
- Escherichia coli O9:H4 (strain HS): aas (A8A3X0)
- Escherichia fergusonii (strain ATCC 35469 / DSM 13698 / CCUG 18766 / IAM 14443 / JCM 21226 / LMG 7866 / NBRC 102419 / NCTC 12128 / CDC 0568-73): aas (B7LNJ2)
- Klebsiella pneumoniae subsp. pneumoniae (strain ATCC 700721 / MGH 78578): aas (A6TDH2)
- Klebsiella variicola (strain 342) (Klebsiella pneumoniae): aas (B5XUP2)
- Mycobacterium bovis (strain ATCC BAA-935 / AF2122/97): fadD32 (Q7TTR2), mbtM (P0A4X9)
- Mycobacterium marinum (strain ATCC BAA-535 / M): fadD32 (B2HMK0)
- Mycobacterium sp. (strain MCS): mbtM (Q1BBA2)
- Mycobacterium tuberculosis (strain ATCC 25618 / H37Rv): fadD32 (O53580), fadD10 (P9WQ55), mbtM (P9WQ41)
- Mycobacterium tuberculosis (strain CDC 1551 / Oshkosh): fadD10 (P9WQ54), mbtM (P9WQ40)
- Mycolicibacterium paratuberculosis (strain ATCC BAA-968 / K-10) (Mycobacterium paratuberculosis): mbtM (Q73ZP7)
- Mycolicibacterium smegmatis (strain ATCC 700084 / mc(2)155) (Mycobacterium smegmatis): fadD32 (A0R618), mbtM (A0QUA1)
- Pectobacterium atrosepticum (strain SCRI 1043 / ATCC BAA-672) (Erwinia carotovora subsp. atroseptica): aas (Q6D107)
- Pectobacterium carotovorum subsp. carotovorum (strain PC1): aas (C6DE43)
- Photorhabdus laumondii subsp. laumondii (strain DSM 15139 / CIP 105565 / TT01) (Photorhabdus luminescens subsp. laumondii): aas (Q7N7A9)
- Salmonella agona (strain SL483): aas (B5F4V4)
- Salmonella choleraesuis (strain SC-B67): aas (Q57KA7)
- Salmonella dublin (strain CT_02021853): aas (B5FUB9)
- Salmonella enteritidis PT4 (strain P125109): aas (B5QWU2)
- Salmonella gallinarum (strain 287/91 / NCTC 13346): aas (B5RDY6)
- Salmonella heidelberg (strain SL476): aas (B4TGR5)
- Salmonella newport (strain SL254): aas (B4T503)
- Salmonella paratyphi A (strain AKU_12601): aas (B5BFH6)
- Salmonella paratyphi A (strain ATCC 9150 / SARB42): aas (Q5PEN7)
- Salmonella paratyphi B (strain ATCC BAA-1250 / SPB7): aas (A9N3H8)
- Salmonella paratyphi C (strain RKS4594): aas (C0PXJ8)
- Salmonella schwarzengrund (strain CVM19633): aas (B4TUM9)
- Salmonella typhi: aas (Q8Z406)
- Salmonella typhimurium (strain LT2 / SGSC1412 / ATCC 700720): aas (Q8ZMA4)
- Shigella boydii serotype 18 (strain CDC 3083-94 / BS512): aas (B2TYQ5)
- Shigella flexneri: aas (Q83JV7)
- Shigella flexneri serotype 5b (strain 8401): aas (Q0T128)
- Shigella sonnei (strain Ss046): aas (Q3YY21)
- Yersinia enterocolitica serotype O:8 / biotype 1B (strain NCTC 13174 / 8081): aas (A1JPF0)
- Yersinia pestis: aas (Q74RZ6)
- Yersinia pestis (strain Pestoides F): aas (A4TLD3)
- Yersinia pestis bv. Antiqua (strain Angola): aas (A9R2S1)
- Yersinia pestis bv. Antiqua (strain Antiqua): aas (Q1CAS8)
- Yersinia pseudotuberculosis serotype I (strain IP32953): aas (Q667F1)
- Yersinia pseudotuberculosis serotype IB (strain PB1/+): aas (B2JZ75)
- Yersinia pseudotuberculosis serotype O:1b (strain IP 31758): aas (A7FFD1)
- Yersinia pseudotuberculosis serotype O:3 (strain YPIII): aas (B1JQC1)
